Curated chemical-gene interactions, Comparative Toxicogenomics Database
Organism: Homo sapiens

The compound results in increased expression of mRNA:
- ABCD3, ADM, ATF3, BAMBI, BCL3, BIRC3, BMP2, CCL2, CCL20, CCN1, CCN2, CD274, CD83, CEBPB, CEBPD, CLCF1, CLU, CSF2, CSF3, CXCL1, CXCL2, CXCL3, CXCL5, CXCL8, CYLD, DDIT3, DUSP2, DUSP5, EDN1, EFNA1, EGR1, ELF3, FOS, FTH1, G0S2, GADD45A, GADD45B, GDF15, HIVEP1, HSPA1L, ICAM1, IER3, IL11, IL1A, IL1B, IL33R, IL1RN, IL24, IL32, IL36G, IL6, IL7R, IRF1, JUN, JUNB, KDM6B, KLF3, KRT17, LIF, MAP3K8, MMP9, NFKB1, NFKB2, NFKBIA, NFKBID, NFKBIZ, NR1D1, NUAK2, ODC1, OLR1, PIM3, PLAU, PLK3, PMAIP1, PPIF, PTGS2, PTX3, REL, RHOB, RND3, SDC4, SERPINB2, SERPINE1, SOCS3, SOD2, TFPI2, TGFB2, TNF, TNFAIP3, TSLP, ZC3H12A, ZFP36 (PMID 32493875)

The compound results in decreased expression of mRNA:
- FGF5, MMP1, NCOA7, RNF19B (PMID 32493875)

Interactions in context:
- 4-methyl-N1-(3-phenylpropyl)benzene-1,2-diamine inhibits the reaction [the compound results in increased expression of TSLP mRNA] (PMID 32493875)
- parthenolide inhibits the reaction [the compound results in increased expression of TSLP mRNA] (PMID 32493875)
- pyrrolidine dithiocarbamic acid inhibits the reaction [the compound results in increased expression of TSLP mRNA] (PMID 32493875)

Compound: Glupearl 19S (MeSH C000606994)
